EC 3.2.2.9: adenosylhomocysteine nucleosidase

Reaction catalysed:
- S-adenosyl-L-homocysteine + H2O = S-(5-deoxy-D-ribos-5-yl)-L-homocysteine + adenine
- 5'-deoxyadenosine + H2O = 5-deoxy-D-ribose + adenine
- S-methyl-5'-thioadenosine + H2O = 5-(methylsulfanyl)-D-ribose + adenine
Other names: 5'-methyladenosine nucleosidase; AdoHcy/MTA nucleosidase; S-adenosylhomocysteine/5'-methylthioadenosine nucleosidase; S-adenosylhomocysteine hydrolase; S-adenosylhomocysteine nucleosidase
Class: Hydrolases (EC 3.-.-.-) > Glycosylases (EC 3.2.-.-) > Hydrolyzing N-glycosyl compounds (EC 3.2.2.-)
Rhea reactions: S-methyl-5'-thioadenosine + H2O = 5-(methylsulfanyl)-D-ribose + adenine (RHEA:13617); S-adenosyl-L-homocysteine + H2O = S-(5-deoxy-D-ribos-5-yl)-L-homocysteine + adenine (RHEA:17805); 5'-deoxyadenosine + H2O = 5-deoxy-D-ribose + adenine (RHEA:29859)
Pathways recorded on its proteins:
- Amino-acid biosynthesis; L-methionine biosynthesis via salvage pathway; S-methyl-5-thio-alpha-D-ribose 1-phosphate from S-methyl-5'-thioadenosine (hydrolase route) (194)
- Quinol/quinone metabolism; menaquinone biosynthesis (3)

Swiss-Prot proteins (194 in 194 organisms):
- Actinobacillus pleuropneumoniae serotype 3 (strain JL03): mtnN (B0BRW3)
- Actinobacillus pleuropneumoniae serotype 5b (strain L20): mtnN (A3N2T5)
- Actinobacillus pleuropneumoniae serotype 7 (strain AP76): mtnN (B3H2N4)
- Actinobacillus succinogenes (strain ATCC 55618 / DSM 22257 / CCUG 43843 / 130Z): mtnN (A6VPH1)
- Aeromonas hydrophila subsp. hydrophila (strain ATCC 7966 / DSM 30187 / BCRC 13018 / CCUG 14551 / JCM 1027 / KCTC 2358 / NCIMB 9240 / NCTC 8049): mtnN (A0KIZ1)
- Aeromonas salmonicida (strain A449): mtnN (A4SP53)
- Aliivibrio fischeri (Vibrio fischeri): mtnN (A1IGA8)
- Aliivibrio fischeri (strain ATCC 700601 / ES114) (Vibrio fischeri): mtnN (Q5E2X3)
- Aliivibrio fischeri (strain MJ11) (Vibrio fischeri): mtnN (B5FAL1)
- Aliivibrio salmonicida (strain LFI1238) (Vibrio salmonicida (strain LFI1238)): mtnN (B6EKZ7)
- Anoxybacillus flavithermus (strain DSM 21510 / WK1): mtnN (B7GIU7)
- Arabidopsis thaliana (Mouse-ear cress): MTN2 (Q7XA67)
- Bacillus anthracis: mtnN (Q81LL4)
- Bacillus anthracis (strain A0248): mtnN (C3P964)
- Bacillus anthracis (strain CDC 684 / NRRL 3495): mtnN (C3L5Y0)
- Bacillus cereus (strain 03BB102): mtnN (C1ESR9)
- Bacillus cereus (strain AH187): mtnN (B7HQD2)
- Bacillus cereus (strain AH820): mtnN (B7JP64)
- Bacillus cereus (strain ATCC 10987 / NRS 248): mtnN (Q730G0)
- Bacillus cereus (strain ATCC 14579 / DSM 31 / CCUG 7414 / JCM 2152 / NBRC 15305 / NCIMB 9373 / NCTC 2599 / NRRL B-3711): mtnN (Q812S1)
- Bacillus cereus (strain B4264): mtnN (B7HE08)
- Bacillus cereus (strain G9842): mtnN (B7IYM7)
- Bacillus cereus (strain ZK / E33L): mtnN (Q634H0)
- Bacillus cytotoxicus (strain DSM 22905 / CIP 110041 / 391-98 / NVH 391-98): mtnN (A7GT52)
- Bacillus licheniformis (strain ATCC 14580 / DSM 13 / JCM 2505 / CCUG 7422 / NBRC 12200 / NCIMB 9375 / NCTC 10341 / NRRL NRS-1264 / Gibson 46): mtnN (Q65GT9)
- Bacillus mycoides (strain KBAB4) (Bacillus weihenstephanensis): mtnN (A9VHZ5)
- Bacillus pumilus (strain SAFR-032): mtnN (A8FFL1)
- Bacillus subtilis (strain 168): mtnN (O32028)
- Bacillus thuringiensis (strain Al Hakam): mtnN (A0RIY7)
- Bacillus thuringiensis subsp. konkukian (strain 97-27): mtnN (Q6HDF1)
- Bacillus velezensis (strain DSM 23117 / BGSC 10A6 / LMG 26770 / FZB42) (Bacillus amyloliquefaciens subsp. plantarum): mtnN (A7Z721)
- Baumannia cicadellinicola subsp. Homalodisca coagulata: mtnN (Q1LTN6)
- Buchnera aphidicola subsp. Acyrthosiphon pisum (strain 5A): mtnN (B8D909)
- Buchnera aphidicola subsp. Acyrthosiphon pisum (strain APS) (Acyrthosiphon pisum symbiotic bacterium): mtnN (P57306)
- Buchnera aphidicola subsp. Acyrthosiphon pisum (strain Tuc7): mtnN (B8D7B4)
- Buchnera aphidicola subsp. Baizongia pistaciae (strain Bp): mtnN (Q89AQ7)
- Buchnera aphidicola subsp. Schizaphis graminum (strain Sg): mtnN (O51931)
- Campylobacter jejuni subsp. jejuni serotype O:2 (strain ATCC 700819 / NCTC 11168): pfs (Q0PC20)
- Chromohalobacter israelensis (strain ATCC BAA-138 / DSM 3043 / CIP 106854 / NCIMB 13768 / 1H11) (Chromohalobacter salexigens): mtnN (Q1QVV7)
- Citrobacter koseri (strain ATCC BAA-895 / CDC 4225-83 / SGSC4696): mtnN (A8ALC9)
- Colwellia psychrerythraea (strain 34H / ATCC BAA-681) (Vibrio psychroerythus): mtnN (Q47UY5)
- Cronobacter sakazakii (strain ATCC BAA-894) (Enterobacter sakazakii): mtnN (A7MGS5)
- Desulfotalea psychrophila (strain LSv54 / DSM 12343): mtnN (Q6AQW7)
- Edwardsiella ictaluri (strain 93-146): mtnN (C5BAP4)
- Enterobacter sp. (strain 638): mtnN (A4W6Q6)
- Erwinia tasmaniensis (strain DSM 17950 / CFBP 7177 / CIP 109463 / NCPPB 4357 / Et1/99): mtnN (B2VE28)
- Escherichia coli (strain 55989 / EAEC): mtnN (B7LGM1)
- Escherichia coli (strain ATCC 8739 / DSM 1576 / NBRC 3972 / NCIMB 8545 / WDCM 00012 / Crooks): mtnN (B1IQI1)
- Escherichia coli (strain K12 / DH10B): mtnN (B1XD29)
- Escherichia coli (strain K12 / MC4100 / BW2952): mtnN (C4ZRQ2)
- Escherichia coli (strain K12): mtnN (P0AF12)
- Escherichia coli (strain SE11): mtnN (B6HZD5)
- Escherichia coli (strain SMS-3-5 / SECEC): mtnN (B1LGW2)
- Escherichia coli (strain UTI89 / UPEC): mtnN (Q1RG29)
- Escherichia coli O127:H6 (strain E2348/69 / EPEC): mtnN (B7UIK6)
- Escherichia coli O139:H28 (strain E24377A / ETEC): mtnN (A7ZHQ1)
- Escherichia coli O157:H7: mtnN (P0AF14)
- Escherichia coli O157:H7 (strain EC4115 / EHEC): mtnN (B5Z0D9)
- Escherichia coli O17:K52:H18 (strain UMN026 / ExPEC): mtnN (B7N828)
- Escherichia coli O1:K1 / APEC: mtnN (A1A7K5)
- Escherichia coli O45:K1 (strain S88 / ExPEC): mtnN (B7MBE2)
- Escherichia coli O6:H1 (strain CFT073 / ATCC 700928 / UPEC): mtnN (P0AF13)
- Escherichia coli O6:K15:H31 (strain 536 / UPEC): mtnN (Q0TLH2)
- Escherichia coli O7:K1 (strain IAI39 / ExPEC): mtnN (B7NIC2)
- Escherichia coli O8 (strain IAI1): mtnN (B7M1A0)
- Escherichia coli O81 (strain ED1a): mtnN (B7MP21)
- Escherichia coli O9:H4 (strain HS): mtnN (A7ZWA7)
- Escherichia fergusonii (strain ATCC 35469 / DSM 13698 / CCUG 18766 / IAM 14443 / JCM 21226 / LMG 7866 / NBRC 102419 / NCTC 12128 / CDC 0568-73): mtnN (B7LWC0)
- Exiguobacterium artemiae (strain DSM 17290 / CCUG 55495 / CIP 109462 / JCM 13490 / 255-15) (Exiguobacterium sibiricum): mtnN (B1YJD6)
- Exiguobacterium sp. (strain ATCC BAA-1283 / AT1b): mtnN (C4L559)
- Geobacillus kaustophilus (strain HTA426): mtnN (Q5KWV9)
- Geobacillus sp. (strain WCH70): mtnN (C5D4X9)
- Geobacillus thermodenitrificans (strain NG80-2): mtnN (A4IR66)
- Glaesserella parasuis serovar 5 (strain SH0165) (Haemophilus parasuis): mtnN (B8F704)
- Haemophilus ducreyi (strain 35000HP / ATCC 700724): mtnN (Q7VKK0)
- Haemophilus influenzae (strain 86-028NP): mtnN (Q4QL83)
- Haemophilus influenzae (strain ATCC 51907 / DSM 11121 / KW20 / Rd): mtnN (P45113)
- Haemophilus influenzae (strain PittEE): mtnN (A5UCP4)
- Haemophilus influenzae (strain PittGG): mtnN (A5UIX8)
- Halalkalibacterium halodurans (strain ATCC BAA-125 / DSM 18197 / FERM 7344 / JCM 9153 / C-125) (Bacillus halodurans): mtnN (Q9KDD4)
- Hamiltonella defensa subsp. Acyrthosiphon pisum (strain 5AT): mtnN (C4K6C1)
- Helicobacter pylori (strain ATCC 700392 / 26695) (Campylobacter pylori): mtnN (O24915)
- Helicobacter pylori (strain J99 / ATCC 700824) (Campylobacter pylori J99): mtnN (Q9ZMY2)
- Histophilus somni (strain 129Pt) (Haemophilus somnus): mtnN (Q0I5K4)
- Histophilus somni (strain 2336) (Haemophilus somnus): mtnN (B0URX4)
- Hydrogenovibrio crunogenus (strain DSM 25203 / XCL-2) (Thiomicrospira crunogena): mtnN (Q31DQ5)
- Klebsiella pneumoniae: mtnN (Q9R4A1)
- Klebsiella pneumoniae subsp. pneumoniae (strain ATCC 700721 / MGH 78578): mtnN (A6T4W3)
- Klebsiella variicola (strain 342) (Klebsiella pneumoniae): mtnN (B5Y1L0)
- Listeria innocua serovar 6a (strain ATCC BAA-680 / CLIP 11262): mtnN (Q92BL9)
- Listeria monocytogenes serotype 4a (strain HCC23): mtnN (B8DE17)
- Listeria monocytogenes serotype 4b (strain CLIP80459): mtnN (C1KVE1)
- Listeria monocytogenes serotype 4b (strain F2365): mtnN (Q71ZH6)
- Listeria monocytogenes serovar 1/2a (strain ATCC BAA-679 / EGD-e): mtnN (Q8Y729)
- Listeria welshimeri serovar 6b (strain ATCC 35897 / DSM 20650 / CCUG 15529 / CIP 8149 / NCTC 11857 / SLCC 5334 / V8): mtnN (A0AIU3)
- Lysinibacillus sphaericus (strain C3-41): mtnN (B1HUJ1)
- Mannheimia succiniciproducens (strain KCTC 0769BP / MBEL55E): mtnN (Q65SB6)
- Maridesulfovibrio salexigens (strain ATCC 14822 / DSM 2638 / NCIMB 8403 / VKM B-1763) (Desulfovibrio salexigens): mtnN (C6BU87)
- Marinomonas sp. (strain MWYL1): mtnN (A6W3C9)
- Mycobacterium bovis (strain ATCC BAA-935 / AF2122/97): mtnN (P67657)
- Mycobacterium tuberculosis (strain ATCC 25618 / H37Rv): mtnN (P9WJM3)
- Mycobacterium tuberculosis (strain CDC 1551 / Oshkosh): mtnN (P9WJM2)
- Oceanobacillus iheyensis (strain DSM 14371 / CIP 107618 / JCM 11309 / KCTC 3954 / HTE831): mtnN (Q8EPT8)
- Pasteurella multocida (strain Pm70): mtnN (Q9CP62)
- Pectobacterium atrosepticum (strain SCRI 1043 / ATCC BAA-672) (Erwinia carotovora subsp. atroseptica): mtnN (Q6D1Z4)
- Pectobacterium carotovorum subsp. carotovorum (strain PC1): mtnN (C6DC27)
- Photobacterium profundum (strain SS9): mtnN (Q6LUR4)
- Photorhabdus laumondii subsp. laumondii (strain DSM 15139 / CIP 105565 / TT01) (Photorhabdus luminescens subsp. laumondii): mtnN (Q7N841)
- Proteus mirabilis (strain HI4320): mtnN (B4EUF0)
- Pseudoalteromonas translucida (strain TAC 125): mtnN (Q3ILJ7)
- Psychromonas ingrahamii (strain DSM 17664 / CCUG 51855 / 37): mtnN (A1STE7)
- Salmonella agona (strain SL483): mtnN (B5F8S1)
- Salmonella arizonae (strain ATCC BAA-731 / CDC346-86 / RSK2980): mtnN (A9MPK2)
- Salmonella choleraesuis (strain SC-B67): mtnN (Q57T48)
- Salmonella dublin (strain CT_02021853): mtnN (B5FJ06)
- Salmonella enteritidis PT4 (strain P125109): mtnN (B5R3H1)
- Salmonella gallinarum (strain 287/91 / NCTC 13346): mtnN (B5RHE5)
- Salmonella heidelberg (strain SL476): mtnN (B4TK35)
- Salmonella newport (strain SL254): mtnN (B4SUY9)
- Salmonella paratyphi A (strain AKU_12601): mtnN (B5BL87)
- Salmonella paratyphi A (strain ATCC 9150 / SARB42): mtnN (Q5PD46)
- Salmonella paratyphi B (strain ATCC BAA-1250 / SPB7): mtnN (A9N0Q5)
- Salmonella paratyphi C (strain RKS4594): mtnN (C0Q5S0)
- Salmonella schwarzengrund (strain CVM19633): mtnN (B4TXR1)
- Salmonella typhi: mtnN (P60216)
- Salmonella typhimurium (strain LT2 / SGSC1412 / ATCC 700720): mtnN (P60217)
- Serratia proteamaculans (strain 568): mtnN (A8G9V3)
- Shewanella amazonensis (strain ATCC BAA-1098 / SB2B): mtnN (A1S3V6)
- Shewanella baltica (strain OS155 / ATCC BAA-1091): mtnN (A3D1T1)
- Shewanella baltica (strain OS185): mtnN (A6WKN2)
- Shewanella baltica (strain OS195): mtnN (A9L5L1)
- Shewanella baltica (strain OS223): mtnN (B8EBS7)
- Shewanella denitrificans (strain OS217 / ATCC BAA-1090 / DSM 15013): mtnN (Q12KE6)
- Shewanella frigidimarina (strain NCIMB 400): mtnN (Q07YV9)
- Shewanella halifaxensis (strain HAW-EB4): mtnN (B0TIS5)
- Shewanella loihica (strain ATCC BAA-1088 / PV-4): mtnN (A3QBQ0)
- Shewanella oneidensis (strain ATCC 700550 / JCM 31522 / CIP 106686 / LMG 19005 / NCIMB 14063 / MR-1): mtnN (Q8EHA7)
- Shewanella pealeana (strain ATCC 700345 / ANG-SQ1): mtnN (A8H191)
- Shewanella piezotolerans (strain WP3 / JCM 13877): mtnN (B8CQP2)
- Shewanella putrefaciens (strain CN-32 / ATCC BAA-453): mtnN (A4Y4H9)
- Shewanella sediminis (strain HAW-EB3): mtnN (A8FSA3)
- Shewanella sp. (strain ANA-3): mtnN (A0KZQ7)
- Shewanella sp. (strain MR-4): mtnN (Q0HG72)
- Shewanella sp. (strain MR-7): mtnN (Q0HSG5)
- Shewanella sp. (strain W3-18-1): mtnN (A1RMF2)
- Shewanella woodyi (strain ATCC 51908 / MS32): mtnN (B1KI32)
- Shigella boydii serotype 18 (strain CDC 3083-94 / BS512): mtnN (B2U303)
- Shigella boydii serotype 4 (strain Sb227): mtnN (Q325Y0)
- Shigella dysenteriae serotype 1 (strain Sd197): mtnN (Q32JU9)
- Shigella flexneri: mtnN (P0AF15)
- Shigella flexneri serotype 5b (strain 8401): mtnN (Q0T847)
- Shigella sonnei (strain Ss046): mtnN (Q3Z5J8)
- Shouchella clausii (strain KSM-K16) (Alkalihalobacillus clausii): mtnN (Q5WHL7)
- Sodalis glossinidius (strain morsitans): mtnN (Q2NVP7)
- Staphylococcus aureus (strain COL): mtnN (Q5HFG2)
- Staphylococcus aureus (strain JH1): mtnN (A6U271)
- Staphylococcus aureus (strain JH9): mtnN (A5ITC6)
- Staphylococcus aureus (strain MRSA252): mtnN (Q6GGA2)
- Staphylococcus aureus (strain MSSA476): mtnN (Q6G8W9)
- Staphylococcus aureus (strain MW2): mtnN (Q7A0R5)
- Staphylococcus aureus (strain Mu3 / ATCC 700698): mtnN (A7X306)
- Staphylococcus aureus (strain Mu50 / ATCC 700699): mtnN (Q99TQ0)
- Staphylococcus aureus (strain N315): mtnN (Q7A5B0)
- Staphylococcus aureus (strain NCTC 8325 / PS 47): mtnN (Q2FXX8)
- Staphylococcus aureus (strain Newman): mtnN (A6QHE1)
- Staphylococcus aureus (strain USA300 / TCH1516): mtnN (A8Z4D8)
- Staphylococcus aureus (strain USA300): mtnN (Q2FGC5)
- Staphylococcus aureus (strain bovine RF122 / ET3-1): mtnN (Q2YT29)
- Staphylococcus carnosus (strain TM300): mtnN (B9DNJ2)
- Staphylococcus epidermidis (strain ATCC 12228 / FDA PCI 1200): mtnN (Q8CP08)
- Staphylococcus epidermidis (strain ATCC 35984 / DSM 28319 / BCRC 17069 / CCUG 31568 / BM 3577 / RP62A): mtnN (Q5HNU8)
- Staphylococcus haemolyticus (strain JCSC1435): mtnN (Q4L6V0)
- Staphylococcus saprophyticus subsp. saprophyticus (strain ATCC 15305 / DSM 20229 / NCIMB 8711 / NCTC 7292 / S-41): mtnN (Q49Y40)
- Thermotoga maritima (strain ATCC 43589 / DSM 3109 / JCM 10099 / NBRC 100826 / MSB8): mtnN (Q9X0L3)
- Tolumonas auensis (strain DSM 9187 / NBRC 110442 / TA 4): mtnN (C4LAP0)
- Treponema pallidum (strain DSM 117211 / Nichols): mtnN (P96122)
- Vibrio atlanticus (strain LGP32) (Vibrio splendidus (strain Mel32)): mtnN (B7VJ21)
- Vibrio campbellii (strain ATCC BAA-1116): mtnN (A7MXP2)
- Vibrio cholerae serotype O1 (strain ATCC 39315 / El Tor Inaba N16961): mtnN (Q9KPI8)
- Vibrio cholerae serotype O1 (strain ATCC 39541 / Classical Ogawa 395 / O395): mtnN (A5F5R2)
- Vibrio cholerae serotype O1 (strain M66-2): mtnN (C3LQF1)
- Vibrio parahaemolyticus serotype O3:K6 (strain RIMD 2210633): mtnN (Q87SE5)
- Vibrio vulnificus (strain CMCP6): mtnN (Q8DEM9)
- Vibrio vulnificus (strain YJ016): mtnN (Q7MNT0)
- Yersinia enterocolitica serotype O:8 / biotype 1B (strain NCTC 13174 / 8081): mtnN (A1JJQ6)
- Yersinia pestis: mtnN (Q7CKD4)
- Yersinia pestis (strain Pestoides F): mtnN (A4TPX2)
- Yersinia pestis bv. Antiqua (strain Angola): mtnN (A9R1E0)
- Yersinia pestis bv. Antiqua (strain Antiqua): mtnN (Q1C3X7)
- Yersinia pestis bv. Antiqua (strain Nepal516): mtnN (Q1CLU1)
- Yersinia pseudotuberculosis serotype I (strain IP32953): mtnN (Q66EE6)
- Yersinia pseudotuberculosis serotype IB (strain PB1/+): mtnN (B2K553)
- Yersinia pseudotuberculosis serotype O:1b (strain IP 31758): mtnN (A7FM04)
- Yersinia pseudotuberculosis serotype O:3 (strain YPIII): mtnN (B1JK17)
